Frmd4b: innate immunity interactions
Curated in InnateDB. Organism: Mus musculus.

- Stat4 interacts with Frmd4b (transcriptional regulation; Frmd4b dna). chromatin immunoprecipitation array, CD4-positive helper T cell, PMID 19710469